Candidate Homo sapiens genes, from OCR of the figure and alias matching: MPC1, CTRC, PPARD, ME3, PDHB, PDHA1, PDHX, DLAT, MDH2, PDK2, ME2, ME1, CS, FH, PDP1, ACO2, SDHC, SDHA, SLC16A1, BSG, SLC16A3, IDH3A, IDH3B, IDH3G, IDH2, SUCLA2, SUCLG1, HAGH, DLD, DLST, OGDH, NNT, L2HGDH
Candidate Mus musculus genes, from OCR of the figure and alias matching: Mpc1, Ctrc, Ppard, Me3, Pdhb, Pdha1, Pdhx, Dlat, Mdh2, Pdk2, Me2, Me1, Cs, fh, Ldha, Pdp1, Aco2, Sdhc, Sdha, Sdhb, Slc16a1, Bsg, Slc16a3, Idh3a, Idh3b, Idh3g, Idh2, Sucla2, Suclg1, Hagh, Dld, Dlst, Ogdh, Nnt, L2hgdh

Caption: Biological pathway of pyruvate metabolism and the TCA cyclePathway visualization based on Reactome and complemented with details from KEGG and the literature. Tiles illustrate log-fold change values of T2D compared with CTRL in VAT (left-hand side of tile) and skeletal muscle (right-hand side of tile). Proteins leading the decrease of the pathway are marked as driving and are shown in black font and colored tiles. Proteins participating in the pathway and identified from MS proteomics, but not marked as leading edges, are in white tiles, whereas those in gray were not identified in this analysis.
Paper: Organ-specific metabolic pathways distinguish prediabetes, type 2 diabetes, and normal tissues. Klev Diamanti, et al. Cell Rep Med. 2022 Oct 18;3(10):100763. PMC9589007, F4
Pathway figure: Organ-specific metabolic pathways distinguish prediabetes, type 2 diabetes, and normal tissues
